# Probable folylpolyglutamate synthase (RMA1, YKL132C, UniProt P36001); also called Folylpoly-gamma-glutamate synthetase, FPGS, Tetrahydrofolylpolyglutamate synthase, Tetrahydrofolate synthase

Organism: Saccharomyces cerevisiae S288C
EC: 6.3.2.17
Location: Mitochondrion
General function: Involved in tetrahydrofolylpolyglutamate synthase activity
Specific function: Conversion of folates to polyglutamate derivatives

## Pathways
Folate biosynthesis (ec00790)

## Metabolites
Adenosine triphosphate; L-Glutamic acid; phosphate; ADP

## Gene Ontology
Function: binding; nucleoside binding; purine nucleoside binding; adenyl nucleotide binding; adenyl ribonucleotide binding; ATP binding; acid-amino acid ligase activity; tetrahydrofolylpolyglutamate synthase activity; catalytic activity; ligase activity; ligase activity, forming carbon-nitrogen bonds
Process: biosynthetic process; cellular metabolic process; cellular aromatic compound metabolic process; folic acid and derivative metabolic process; folic acid and derivative biosynthetic process; metabolic process

## References
PMID 8196765, PMID 14576278